Cholesterol scavenging and metabolism pathway in T
Lipid metabolism: the potential targets for toxoplasmosis treatment. Tian-Yi He, et al. Parasit Vectors. 2024;17(NA). PMC10916224, F3

Overview of cholesterol scavenging and metabolism pathway in T. gondii
